EC 1.14.20.5: flavone synthase I (BRENDA)
Reaction: a flavanone + 2-oxoglutarate + O2 = a flavone + succinate + CO2 + H2O
Class: Oxidoreductases > Acting on paired donors, with incorporation or reduction of molecular oxygen > With 2-oxoglutarate as one donor, and the other dehydrogenated
Synonyms: EC 1.14.11.22, flavone synthase, flavone synthase I, FNS, FNS I, FS I, FSI, OsFNS, PFNS-1
KEGG pathways: Biosynthesis of secondary metabolites; Flavonoid biosynthesis; Isoflavonoid biosynthesis
MetaCyc pathways: chrysin biosynthesis; flavonoid biosynthesis (in equisetum); flavonol biosynthesis; isoflavonoid biosynthesis II; luteolin biosynthesis

Britsch, L. Purification and characterization of flavone synthase I, a 2-oxoglutarate-dependent desaturase (1990), Arch. Biochem. Biophys., 282, 152-160.
Organisms: Petroselinum crispum
Substrates and products: (2S)-eriodictyol + 2-oxoglutarate + O2 -> ? + CO2 + H2O; (2S)-naringenin + 2-oxoglutarate + O2 -> apigenin + succinate + H2O + CO2; 2-hydroxynaringenin + 2-oxoglutarate + O2 -> ? + CO2 + H2O
Metals and ions: Fe2+ (required for full activity, cannot be replaced by Mn2+, Co2+ or Ni2+)
Activators (+): ascorbate (required for full activity, can not be replaced as a reductant by 2-mercaptoethanol or dithiothreitol)
Inhibitors (-): 2,4-pyridinedicarboxylate (potent competitive); Cu2+ (0.02 mM, complete inhibition in presence of 0.01 mM Fe2+); prunin (competitive with respect to (2S)-naringenin); Zn2+ (0.02 mM, complete inhibition in presence of 0.01 mM Fe2+)
Ki: 0.0018 mM for Pyridine 2,4-dicarboxylate; 0.057 mM for prunin
KM: 0.005 mM for 2S-naringenin; 0.008 mM for 2S-eriodictyol; 0.016 mM for 2-oxoglutarate (in presence of 0.02 mM 2S-naringenin)
Specific activity: 0.0057 µmol/min/mg
Localisation: soluble
Source tissue: cell culture
Subunits: dimer (2 * 24000-25000, SDS-PAGE)
Molecular weight: 48000 Da (gel filtration)
pH optimum: 8.5-8.6
pI: 4.9 (isoelectric focusing, pH gradient 6.6-4.0)
Names used: flavone synthase I; FNS I; FS I

Lukacin, R.; Matern, U.; Junghanns, K.T.; Heskamp, M.L.; Britsch, L.; Forkmann, G.; Martens, S. Purification and antigenicity of flavone synthase I from irradiated parsley cells (2001), Arch. Biochem. Biophys., 393, 177-183.
Organisms: Petroselinum crispum
Substrates and products: (2S)-naringenin + 2-oxoglutarate + O2 -> apigenin + succinate + CO2 + H2O
Specific activity: 0.00402 µmol/min/mg
Source tissue: cell culture (induced by continous irradiation with ultraviolet/blue light for 20 h)

Martens, S.; Forkmann, G.; Britsch, L.; Wellmann, F.; Matern, U.; Lukacin, R. Divergent evolution of flavonoid 2-oxoglutarate-dependent dioxygenases in parsley (2003), FEBS Lett., 544, 93-98.
Organisms: Petroselinum crispum
Protein: FNSI (Q7XZQ8) (cv. Italian Giant Giant)
Substrates and products: (2S)-naringenin + 2-oxoglutarate + O2 -> apigenin + succinate + CO2 + H2O; cis-dihydrokaempferol + 2-oxoglutarate + O2 -> kaempferol + succinate + CO2 + H2O
Source tissue: leaf
Cloning: expression in yeast
Names used: FNS; FNS I

Martens, S.; Forkmann, G.; Matern, U.; Lukacin, R. Cloning of parsley flavone synthase I (2001), Phytochemistry, 58, 43-46.
Organisms: Petroselinum crispum
Protein: cv. Italian Giant
Substrates and products: (2S)-naringenin + 2-oxoglutarate + O2 -> apigenin + succinate + CO2 + H2O
Source tissue: seedling (leaflet)
Cloning: expression in yeast

Schroeder, G.; Wehinger, E.; Lukacin, R.; Wellmann, F.; Seefelder, W.; Schwab, W.; Schroeder, J. Flavonoid methylation: a novel 4'-O-methyltransferase from Catharanthus roseus, and evidence that partially methylated flavanones are substrates of four different flavonoid dioxygenases (2004), Phytochemistry, 65, 1085-1094.
Organisms: Petroselinum crispum
Protein: expressed in yeast
Substrates and products: eriodictyol + 2-oxoglutarate + O2 -> ? (24% of the activity with naringenin); hesperetin + 2-oxoglutarate + O2 -> 3,5-dihydroxy-2-(3-hydroxy-4-methoxyphenyl)-chromen-4-one + succinate + CO2 + H2O (26% of the activity with naringenin); homoeriodictyol + 2-oxoglutarate + O2 -> 5,7,4'-trihydroxy-3'-methoxyflavone + succinate + CO2 + H2O (97% of the activity with naringenin); no activity with 5,7-dihydroxy-3',4',5'-O-trimethyl-flavanone,7-O-methyl-pinocembrin, 5-O-methyl-pinocembrin, 5,7-O-dimethyl-pinocembrin; naringenin + 2-oxoglutarate + O2 -> apigenin + succinate + CO2 + H2O; pinocembrin + 2-oxoglutarate + O2 -> chrysin + succinate + CO2 + H2O (24% of the activity with naringenin)
Names used: FNS

Leonard, E.; Yan, Y.; Lim, K.H.; Koffas, M.A. Investigation of two distinct flavone synthases for plant-specific flavone biosynthesis in Saccharomyces cerevisiae (2005), Appl. Environ. Microbiol., 71, 8241-8248.
Organisms: Petroselinum crispum
Protein: FNSI (Q7XZQ8)
Substrates and products: (2S)-naringenin + 2-oxoglutarate + O2 -> apigenin + succinate + CO2 + H2O; eriodictyol + 2-oxoglutarate + O2 -> luteolin + succinate + CO2 + H2O; pinocembrin + 2-oxoglutarate + O2 -> chrysin + succinate + CO2 + H2O
Source tissue: leaf
Cloning: expressed in Saccharomyces cerevisiae
Names used: flavone synthase I; FSI

Leonard, E.; Chemler, J.; Lim, K.H.; Koffas, M.A. Expression of a soluble flavone synthase allows the biosynthesis of phytoestrogen derivatives in Escherichia coli (2006), Appl. Microbiol. Biotechnol., 70, 85-91.
Organisms: Petroselinum crispum
Protein: parsley
Substrates and products: (2S)-eriodictyol + 2-oxoglutarate + O2 => luteolin + succinate + CO2 + H2O; (2S)-naringenin + 2-oxoglutarate + O2 => apigenin + succinate + CO2 + H2O
Cloning: expressed in Escherichia coli strain BL21Star
Names used: flavone synthase I; FSI

Miyahisa, I.; Funa, N.; Ohnishi, Y.; Martens, S.; Moriguchi, T.; Horinouchi, S. Combinatorial biosynthesis of flavones and flavonols in Escherichia coli (2006), Appl. Microbiol. Biotechnol., 71, 53-58.
Organisms: Petroselinum crispum
Protein: FNSI (Q7XZQ8)
Substrates and products: (2S)-naringenin + 2-oxoglutarate + O2 -> apigenin + succinate + CO2 + H2O; (2S)-pinocembrin + 2-oxoglutarate + O2 -> chrysin + succinate + CO2 + H2O
Cloning: expressed in Escherichia coli BLR (DE3) cells
Names used: flavone synthase I; FNS I

Martens, S.; Mithoefer, A. Flavones and flavone synthases (2005), Phytochemistry, 66, 2399-2407.
Organisms: Petroselinum crispum
Substrates and products: (2S)-naringenin + 2-oxoglutarate + O2 -> apigenin + succinate + CO2 + H2O
Metals and ions: Fe2+ (Fe2+-dependent enzyme)
Names used: flavone synthase I; FNS I

Katsuyama, Y.; Funa, N.; Miyahisa, I.; Horinouchi, S. Synthesis of unnatural flavonoids and stilbenes by exploiting the plant biosynthetic pathway in Escherichia coli (2007), Chem. Biol., 14, 613-621.
Organisms: Petroselinum crispum
Variants: use of enzyme for construction of a system for producing unnatural flavonoids and stilbenes in Escherichia coli by expression of the respective genes on three plasmids. Incubation of the recombinant Escherichia coli with exogenously supplied carboxylic acids leads to production of 87 different polyketides, including 36 unnatural flavonoids and stilbenes
Application: synthesis (use of enzyme for construction of a system for producing unnatural flavonoids and stilbenes in Escherichia coli by expression of the respective genes on three plasmids. Incubation of the recombinant Escherichia coli with exogenously supplied carboxylic acids leads to production of 87 different polyketides, including 36 unnatural flavonoids and stilbenes)

Yun, C.S.; Yamamoto, T.; Nozawa, A.; Tozawa, Y. Expression of parsley flavone synthase I establishes the flavone biosynthetic pathway in Arabidopsis thaliana (2008), Biosci. Biotechnol. Biochem., 72, 968-973.
Organisms: Petroselinum crispum
Protein: FNSI (Q7XZQ8) (expression in Arabidopsis thaliana)
Substrates and products: naringenin + 2-oxoglutarate + O2 -> apigenin + succinate + CO2 + H2O
Variants: transgenic seedlings of Arabidopsis thaliana accumulate substantial amounts of apigenin, and the apigenin level correlates with the abundance of enzyme mRNA
Cloning: expression in Arabidopsis thaliana

Lee, Y.J.; Kim, J.H.; Kim, B.G.; Lim, Y.; Ahn, J.H. Characterization of flavone synthase I from rice (2008), BMB Rep., 41, 68-71.
Organisms: Oryza sativa
Protein: isoform FNS I-1
Substrates and products: (2R)-naringenin + 2-oxoglutarate + O2 -> apigenin + succinate + CO2 + H2O (13% of the activity with (2S)-naringenin); (2S)-naringenin + 2-oxoglutarate + O2 -> apigenin + succinate + CO2 + H2O
Cofactors: ascorbate (required)
Metals and ions: Iron (Fe2+ is required)
Subunits: x * 38700, calculated
Molecular weight: 38700 Da (x * 38700, calculated)
Cloning: expression in Escherichia coli
Purification: recombinant enzyme

Gebhardt, Y.H.; Witte, S.; Steuber, H.; Matern, U.; Martens, S. Evolution of flavone synthase I from parsley flavanone 3beta-hydroxylase by site-directed mutagenesis (2007), Plant Physiol., 144, 1442-1454.
Organisms: Petroselinum crispum
Substrates and products: naringenin + 2-oxoglutarate + O2 -> apigenin + succinate + CO2 + H2O
Variants: domain swapping experiments joining the N-terminus of flavanone 3beta-hydroxylase with the C-terminus of flavone synthase I and vice versa. Conversion of seven active site residues of flavanone 3beta-hydroxylase into the corresponding amino acids of flavone synthase I causes a nearly complete change in enzyme activity from flavanone 3beta-hydroxylase to flavone synthase I
Cloning: expression in Saccharomyces cerevisiae

Zhang, J.; Subramanian, S.; Zhang, Y.; Yu, O. Flavone synthases from Medicago truncatula are flavanone-2-hydroxylases and are important for nodulation (2007), Plant Physiol., 144, 741-751.
Organisms: Medicago truncatula
Protein: isoform FNS II-1, not inducible by Sinorhizobium meliloti or methyl jasmonate treatment. Ebnzyme has additional activity as flavone 2-hydroxylase; isoform FNS II-2, induced by Sinorhizobium meliloti or methyl jasmonate treatment in vascular tissue and root hair. Enzyme has additional activity as flavone 2-hydroxylase
Substrates and products: liquiritigenin + 2-oxoglutarate + O2 -> 7,4'-dihydroxyflavone + succinate + CO2 + H2O; naringenin + 2-oxoglutarate + O2 -> apigenin + succinate + CO2 + H2O
Source tissue: flower (high expression rate); root (high expression rate); seed (high expression rate); silique (high expression rate)
Cloning: expression in Saccharomyces cerevisiae
Application: down-regulation by RNAi results in flavone depleted roots; down-regulation by RNAi results in significantly reduced nodulation when inoculated with Sinorhizobium meliloti

Jeon, Y.M.; Kim, B.G.; Ahn, J.H. Biological synthesis of 7-O-methyl Apigenin from naringenin using escherichia coli expressing two genes (2009), J. Microbiol. Biotechnol., 19, 491-494.
Organisms: Populus deltoides
Natural substrates and products: naringenin + O2 + 2-oxoglutarate -> apigenin + succinate + CO2 + H2O (product: flavone 7-O-methyltransferase (POMT-7) converts apigenin into 7-O-methyl apigenin (genkwanin), 28°C, 10 mM potassium phosphate buffer with 1% glucose, pH 6.0, 5 mM ascorbate, 10 microM FeSO4, 100 microM substrate naringenin, 15 h incubation)
Molecular weight: 64000 Da (SDS-PAGE, sum of flavone synthase and glutathione S-transferase (26000 Da))
pH optimum: 6 (optimum for the combined action of both enzymes, next optimal pH is 8.0, then pH 7.0)
Cloning: the open reading frame of the flavone synthase gene PFNS-1 is cloned from Populus deltoids using RT-PCR, subcloned into Escherichia coli expression vector pGEX 5X-2, the flavone 7-O-methyltransferase into pRSF-Duet vector, both cotransformed into Escherichia coli BL21
Application: biotechnology (product of the combined activity of flavone synthase and flavone 7-O-methyltransferase produces genkwanin (7-O-methyl apigenin) which exhibits antibacterial activity against Vibrio cholerae and Enterococcus faecalis, and anti-inflammatory activity, direct plant extracts result in limited amounts)
Names used: flavone synthase; PFNS-1

Jeong, H.; Young, M.; Kim, B.; Ahn, J. Analysis of flavonoids and characterization of the OsFNS gene involved in flavone biosynthesis in rice (2008), J. Plant Biol., 51, 97-101.
Organisms: Oryza sativa
Natural substrates and products: S-naringenin + 2-oxoglutarate + O2 -> apigenin + succinate + CO2 + H2O (purified enzyme, 3 h, 37°C, 50 microM FeSO4, 100 mg/ml catalase, 160 microM oxoglutarate, 1 mM ascorbate, 60 microM substrate (S- or R-naringenin) in 10 mM Tris/HCl buffer, pH 8.0; product: apigenin is converted by falvonoid 3',5'-hydroxylase to luteolin and tricetin)
Metals and ions: FeSO4 (65% reduced activity without FeSO4)
Activators (+): oxoglutarate (no flavone synthase activity without this compound)
KM: 0.02 mM for S-naringenin (37°C, 50 microM FeSO4, 100 mg/ml catalase, 160 microM oxoglutarate, 1 mM ascorbate, 60 microM substrate in 10 mM Tris/HCl buffer, pH 8.0)
Source tissue: leaf
Molecular weight: 38700 Da (SDS-PAGE, 1027 bp, Fe2+-binding site, oxoglutarate binding site); 64700 Da (SDS-PAGE, flavone synthase + glutathione S-transferase (26000 Da))
Cloning: RT-PCR cloning of flavone synthase cDNA, subcloning in pGEX 5X-2 for expression in Escherichia coli
Purification: expression of flavone synthase in Escherichia coli, purification on glutathione S-transferase (GST) affinity column
Names used: flavone synthase; FNS; OsFNS

Fliegmann, J.; Furtwaengler, K.; Malterer, G.; Cantarello, C.; Schueler, G.; Ebel, J.; Mithoefer, A. Flavone synthase II (CYP93B16) from soybean (Glycine max L.) (2010), Phytochemistry, 71, 508-514.
Organisms: no activity in Glycine max

Deguchi, A.; Ohno, S.; Hosokawa, M.; Tatsuzawa, F.; Doi, M. Endogenous post-transcriptional gene silencing of flavone synthase resulting in high accumulation of anthocyanins in black dahlia cultivars (2013), Planta, 237, 1325-1335.
Organisms: Dahlia pinnata
Protein: DvFNS1 (G8Z369) (diverse cultivars, gene DvFNS)
Function: malfunction (endogenous post-transcriptional gene silencing of flavone synthase results in high accumulation of anthocyanins in black dahlia cultivars)
Source tissue: petal (relative DvFNS expressions in petals of different cultivars using realtime RT-PCR analysis, overview)
Variants: gene DvFNS silencing by siRNA approach
Cloning: gene DvFNS, real-time RT-PCR expression analysis
Names used: FNS

Han, X.J.; Wu, Y.F.; Gao, S.; Yu, H.N.; Xu, R.X.; Lou, H.X.; Cheng, A.X. Functional characterization of a Plagiochasma appendiculatum flavone synthase I showing flavanone 2-hydroxylase activity (2014), FEBS Lett., 588, 2307-2314 .
Organisms: Plagiochasma appendiculatum
Protein: A0A076U8J8
Substrates and products: dihydrokaempferol + 2-oxoglutarate + O2 -> kaempferol + succinate + CO2 + H2O (the mutated enzymes L311F, Y240P, F146I, A120M and L311FA120M are all able to oxidize dihydrokaempferol to kaempferol, with respective catalytic activities relative to the wild type level of 355%, 104%, 86%, 162% and 175%. L311F substitution increases the flavonol synthase activity); no activity with eriodictyol or dihydroquercetin; naringenin + 2-oxoglutarate + O2 -> apigenin + 2-hydroxynaringenin + succinate + CO2 + H2O (the enzyme catalyzes the conversion of naringenin to apigenin and 2-hydroxynaringenin. It is demonstrated that the enzyme is unable to catalyze the conversion of 2-hydroxynaringenin to apigenin. It is also confirmed that 2-hydroxynaringenin cannot be an intermediate product in the conversion of naringenin to apigenin, leaving the mechanism of conversion unknown)
KM: 0.0065 mM for naringenin (pH 7.0, 35°C, mutant enzyme Y240P); 0.0199 mM for naringenin (pH 7.0, 35°C, wild-type enzyme)
kcat: 0.002 s-1 for naringenin (pH 7.0, 35°C, mutant enzyme Y240P); 0.027 s-1 for naringenin (pH 7.0, 35°C, wild-type enzyme)
kcat/KM: 0.305 mM-1 s-1 for naringenin (pH 7.0, 35°C, mutant enzyme Y240P); 1.372 mM-1 s-1 for naringenin (pH 7.0, 35°C, wild-type enzyme)
Function: physiological function (involved in flavonoid pathway)
Variants: A120M (when the purified recombinant mutant enzyme is incubated with naringenin as substrate, the ratio of 2-hydroxynaringenin to apigenin is reduced. The mutant enzyme is able to oxidize dihydrokaempferol to kaempferol with 162% of the catalytic activity relative to wild-type enzyme); F146I (when the purified recombinant mutant enzyme is incubated with naringenin as substrate, the ratio of 2-hydroxynaringenin to apigenin is reduced. The mutant enzyme is able to oxidize dihydrokaempferol to kaempferol with 86% of the catalytic activity relative to wild-type enzyme); F146I/A120M (the enzyme activity of the double mutant is reduced to a level of about 10% of the activity of the wild type enzyme and the only product generated is apigenin); L311F (when the purified recombinant mutant enzyme is incubated with naringenin as substrate, the ratio of 2-hydroxynaringenin to apigenin is reduced. The mutant enzyme is able to oxidize dihydrokaempferol to kaempferol with 355% of the catalytic activity relative to wild-type enzyme); L311F/A120M (the double mutant catalyzes the formation of 2-hydroxynaringenin and apigenin, although the ratio of these two compounds iss lower than that generated by the wild type enzyme); L311F/F146I (the double mutant catalyzes the formation of 2-hydroxynaringenin and apigenin, although the ratio of these two compounds iss lower than that generated by the wild type enzyme); L311F/F146I/A120M (the activity of the triple mutant falls to about 5% of the wild type enzyme); L311F/F146I/Y240P (inactive mutant); L311F/F146I/Y240P/A120M (inactive mutant); L311F/Y240P (the double mutant exhibits less flavone synthase activity than either the wild type or the Y240P single mutant enzymes); Y240P (the mutant enzyme converts naringenin to apigenin without producing any 2-hydroxynaringenin. The mutant has a higher affinity (lower Km) with naringenin than the wild type enzyme, but the catalytic efficiency of the mutant is lower than that of wild type enzyme. The mutant enzyme is able to oxidize dihydrokaempferol to kaempferol with 104% of the catalytic activity relative to wild-type enzyme); Y240P/A120M (the enzyme activity of the double mutant is reduced to a level of about 10% of the activity of the wild type enzyme and the only product generated is apigenin. The mutant enzyme is able to oxidize dihydrokaempferol to kaempferol with 175% of the catalytic activity relative to wild-type enzyme); Y240P/F146I (the enzyme activity of the double mutant is reduced to a level of about 10% of the activity of the wild type enzyme and the only product generated is apigenin)
Subunits: x * 61000, SDS-PAGE
pH optimum: 7
Temperature optimum: 35 °C
pI: 6.42 (calculated from sequence)
Cloning: expression in Escherichia coli
Names used: flavone synthase I; FNS I